MNXR158779: Steryl-Ester Acylhydrolase

Reaction: Cholesterol-Ester-9-Octa + H2O = (9E)-octadecenoate + cholesterol
Not balanced or not checked.
Compounds:
- Cholesterol-Ester-9-Octa (MNXM1092259; biggM:M01486)
- H2O (WATER; mnx:WATER), H2O, charge 0, SMILES [H]O[H]
- (9E)-octadecenoate (MNXM1364394; chebi:30825), C18H33O2, charge -1, SMILES CCCCCCCC/C=C/CCCCCCCC(=O)[O-]
- cholesterol (MNXM726122; chebi:16113), C27H46O, charge 0, SMILES CC(C)CCC[C@@H](C)[C@H]1CC[C@H]2[C@@H]3CC=C4C[C@@H](O)CC[C@]4(C)[C@H]3CC[C@]12C

The same reaction in each source database:
- BiGG HMR_3701 (Steryl-Ester Acylhydrolase): H+ + Chsterol c + Elaidic acid = H2O H2O + Cholesterol-Ester-9-Octa
